Reaction: Holo-[acyl-carrier protein] + 2-Methylmalonyl-CoA <-> Coenzyme A + Methylmalonyl-[acyl-carrier protein] (SABIO-RK)

Bacillus subtilis: [acyl-carrier-protein] S-malonyltransferase (EC 2.3.1.39), mycA (Q9R9J1), fenF (Q9R9J2). Source: FenF: servicing the Mycosubtilin synthetase assembly line in trans (PMID 17330903).
  - 2-Methylmalonyl-CoA + Holo-[acyl-carrier protein] => Methylmalonyl-[acyl-carrier protein] + Coenzyme A; rate law Ping Pong Bi Bi; recombinant; pH 8.25; Km(Holo-[acyl-carrier protein]) 0.00056 ± 0.00012 M, concentration(Holo-[acyl-carrier protein]) 2.5e-05 to 0.0003 M, Km(2-Methylmalonyl-CoA) 0.00036 ± 0.0001 M, kcat/Km(2-Methylmalonyl-CoA) 200 ± 20 M^-1 s^-1, kcat 0.073 ± 0.014 s^-1, concentration(2-Methylmalonyl-CoA) 8e-05 to 0.00064 M, kcat/Km(Holo-[acyl-carrier protein]) 130 ± 5 M^-1 s^-1, concentration(unknown compound) 5e-07 M